POU1F1 (Homo sapiens): relations recorded in Comparative Toxicogenomics Database
This database curates links between chemicals and genes. Its gene-to-gene pairs are inferred by rule, often only because both genes are linked to the same chemical, so the cited papers may not show a direct effect.

POU1F1 is affected by CGP 52608 [PMID 28238834]; Manganese [PMID 17175027]; manganese(II) chloride [PMID 17175027]; propanal [PMID 26079696]; silicon dioxide [PMID 25895662].
POU1F1 is in a complex with RORA.